Kinetic measurements of one enzymatic reaction
Citrullus lanatus: glutamate N-acetyltransferase (EC 2.3.1.35), Q3C251. Source: Purification and characterization of glutamate N-acetyltransferase involved in citrulline accumulation in wild watermelon (PMID 16218965).
  - forward direction; tissue leaf; rate law Michaelis-Menten; pH 7; Km(N2-Acetyl-L-ornithine) 0.0034 M, concentration(L-Glutamate) 0.01 M, specific enz. activity 5.333e-08 mol s^-1 g^-1, concentration(N2-Acetyl-L-ornithine) 0.0005 to 0.015 M
  - forward direction; tissue leaf; rate law Michaelis-Menten; pH 7; concentration(N2-Acetyl-L-ornithine) 0.01 M, Km(L-Glutamate) 0.0178 M, specific enz. activity 5.333e-08 mol s^-1 g^-1, concentration(L-Glutamate) 0.0005 to 0.03 M
Geobacillus stearothermophilus: glutamate N-acetyltransferase (EC 2.3.1.35), argJ (Q07908). Source: Characterization and kinetic mechanism of mono- and bifunctional ornithine acetyltransferases from thermophilic microorganisms (PMID 10931207).
  - forward direction; rate law Michaelis-Menten; recombinant; pH 8, 75 °C; Vmax 0.00045 mol s^-1 g^-1, concentration(L-Glutamate) 0.02 M, concentration(N2-Acetyl-L-ornithine) 0.005 to 0.025 M, Km(N2-Acetyl-L-ornithine) 0.0027 M
  - forward direction; rate law Michaelis-Menten; recombinant; pH 8, 75 °C; Vmax 0.00045 mol s^-1 g^-1, concentration(L-Glutamate) 0.005 to 0.025 M, concentration(N2-Acetyl-L-ornithine) 0.02 M, Km(L-Glutamate) 0.0192 M
  - forward direction
  - forward direction; rate law Inhibition; recombinant; pH 8, 75 °C; concentration(N2-Acetyl-L-ornithine) 0.005 to 0.025 M, concentration(L-Glutamate) 0.005 to 0.025 M, concentration(L-Ornithine) 0.00125 to 0.01 M, Ki(L-Ornithine) 0.0023 M
  - forward direction; rate law Michaelis-Menten; recombinant; pH 8, 75 °C; concentration(N2-Acetyl-L-ornithine) 0.005 to 0.025 M, Km(N2-Acetyl-L-ornithine) 0.002 M, concentration(L-Glutamate) 0.02 M, Vmax 0.00045 mol s^-1 g^-1
  - forward direction; rate law Michaelis-Menten; recombinant; pH 8, 75 °C; concentration(L-Glutamate) 0.02 M, Km(N2-Acetyl-L-ornithine) 0.0163 M, concentration(N2-Acetyl-L-ornithine) 0.005 to 0.025 M, Vmax 0.00045 mol s^-1 g^-1
Methanocaldococcus jannaschii: glutamate N-acetyltransferase (EC 2.3.1.35), argJ (Q57645). Source: Characterization and kinetic mechanism of mono- and bifunctional ornithine acetyltransferases from thermophilic microorganisms (PMID 10931207).
  - forward direction; rate law Michaelis-Menten; recombinant; pH 8, 95 °C; Km(N2-Acetyl-L-ornithine) 0.0096 M, Vmax 0.002917 mol s^-1 g^-1, concentration(L-Glutamate) 0.02 M, concentration(N2-Acetyl-L-ornithine) 0.005 to 0.025 M
  - forward direction; rate law Michaelis-Menten; recombinant; pH 8, 95 °C; Vmax 0.002917 mol s^-1 g^-1, concentration(N2-Acetyl-L-ornithine) 0.02 M, Km(L-Glutamate) 0.0113 M, concentration(L-Glutamate) 0.005 to 0.025 M
  - forward direction; rate law Inhibition; recombinant; pH 8, 95 °C; concentration(N2-Acetyl-L-ornithine) 0.005 to 0.025 M, concentration(L-Ornithine) 0.00125 to 0.01 M, Ki(L-Ornithine) 0.0011 M, concentration(L-Glutamate) 0.005 to 0.025 M
Saccharomyces cerevisiae: glutamate N-acetyltransferase (EC 2.3.1.35), ARG7 (Q04728). Source: Continuous spectrophotometric assays for three regulatory enzymes of the arginine biosynthetic pathway (PMID 17651682).
  - forward direction; rate law Michaelis-Menten; recombinant; pH 7, 30 °C; concentration(L-Glutamate) 0.001 to 0.08 M, Km(L-Glutamate) 0.0084 ± 0.0008 M, concentration(N2-Acetyl-L-ornithine) 0.02 M
  - forward direction; rate law Michaelis-Menten; recombinant; pH 7, 30 °C; concentration(N2-Acetyl-L-ornithine) 0.0001 to 0.02 M, Km(N2-Acetyl-L-ornithine) 0.0028 ± 0.0001 M, concentration(L-Glutamate) 0.04 M
Saccharomyces cerevisiae: glutamate N-acetyltransferase (EC 2.3.1.35), ARG7 (Q04728). Source: Purification and characterization of ornithine acetyltransferase from Saccharomyces cerevisiae (PMID 7705341).
  - forward direction; pH 7.5, 37 °C; Km(N2-Acetyl-L-ornithine) 0.001 M, Km(L-Glutamate) 0.0072 M, concentration(L-Glutamate) 0 to 0.06 M, concentration(N2-Acetyl-L-ornithine) 0 to 0.006 M
  - reverse direction; pH 7.5, 37 °C; concentration(L-Ornithine) 0 to 0.006 M, Km(L-Ornithine) 0.0015 M, concentration(N-Acetyl-L-glutamate) 0 to 0.06 M, Km(N-Acetyl-L-glutamate) 0.0171 M
Streptomyces clavuligerus: glutamate N-acetyltransferase (EC 2.3.1.35), argJ1 (Q9LCS7). Source: Two proteins with ornithine acetyltransferase activity show different functions in Streptomyces clavuligerus: Oat2 modulates clavulanic acid biosynthesis in response to arginine (PMID 15375131).
  - forward direction; rate law Ping Pong Bi Bi; recombinant; pH 8.5, 37 °C; Km(N2-Acetyl-L-ornithine) 0.00423 M, Vmax 3.867e-07 mol s^-1 g^-1, concentration(N2-Acetyl-L-ornithine) 0.0015 to 0.009 M, Km(L-Glutamate) 0.01732 M, Ki(L-Ornithine) 0.00069 M, concentration(L-Glutamate) 0.0015 to 0.009 M
  - forward direction; rate law Ping Pong Bi Bi; recombinant; pH 8.5, 37 °C; concentration(N2-Acetyl-L-ornithine) 0.0015 to 0.009 M, Vmax 9.5e-07 mol s^-1 g^-1, concentration(L-Glutamate) 0.0015 to 0.009 M, Ki(L-Ornithine) 0.00093 M, Km(N2-Acetyl-L-ornithine) 0.00447 M, Km(L-Glutamate) 0.02511 M
Thermotoga neapolitana: glutamate N-acetyltransferase (EC 2.3.1.35), argJ (Q9Z4S1). Source: Characterization and kinetic mechanism of mono- and bifunctional ornithine acetyltransferases from thermophilic microorganisms (PMID 10931207).
  - forward direction; rate law Michaelis-Menten; recombinant; pH 8, 90 °C; Vmax 0.004833 mol s^-1 g^-1, Km(N2-Acetyl-L-ornithine) 0.0081 M, concentration(L-Glutamate) 0.02 M, concentration(N2-Acetyl-L-ornithine) 0.005 to 0.025 M
  - forward direction; rate law Michaelis-Menten; recombinant; pH 8, 90 °C; concentration(N2-Acetyl-L-ornithine) 0.02 M, Vmax 0.004833 mol s^-1 g^-1, Km(L-Glutamate) 0.0279 M, concentration(L-Glutamate) 0.005 to 0.025 M
  - forward direction
  - forward direction; rate law Product inhibition; recombinant; pH 8, 90 °C; concentration(N2-Acetyl-L-ornithine) 0.005 to 0.025 M, concentration(L-Glutamate) 0.005 to 0.025 M, concentration(L-Ornithine) 0.00125 to 0.01 M, Ki(L-Ornithine) 0.0021 M

Reaction: L-Glutamate + N2-Acetyl-L-ornithine <-> L-Ornithine + N-Acetyl-L-glutamate (SABIO-RK)
Pathways: 2-Oxocarboxylic acid metabolism; Arginine and proline metabolism; Arginine biosynthesis; Biosynthesis of amino acids; Metabolic pathways
KEGG Reaction: R02282
MetaNetX Reaction: MNXR102221
Rhea Reaction: 15349
MetaCyc Reaction: GLUTAMATE-N-ACETYLTRANSFERASE-RXN